isoprene biosynthesis I

Source: MetaCyc pathway diagram

Processes:
1. pyruvate + D-glyceraldehyde 3-phosphate + H+ => 1-deoxy-D-xylulose 5-phosphate + CO2
   catalysed by: Dxs; 1-deoxy-D-xylulose 5-phosphate synthase; Dxs (needs or is activated by thiamine diphosphate) (inhibited by methyl-acetylphosphonate, fluoropyruvate)
2. NADPH + H+ + 1-deoxy-D-xylulose 5-phosphate <=> NADP+ + MEP
   catalysed by: 1-deoxy-D-xylulose 5-phosphate reductoisomerase; 1-deoxy-D-xylulose 5-phosphate reductoisomerase, apicoplast (needs or is activated by Mg2+ [plastid], Mn2+ [plastid]) (inhibited by FR-900098 [plastid], fosmidomycin [plastid]); 1-deoxy-D-xylulose 5-phosphate reductoisomerase [chloroplast] (inhibited by fosmidomycin [chloroplast]); BAB2_0264; Dxr (needs or is activated by NADPH, Mn2+) (inhibited by fosmidomycin)
3. MEP + H+ + CTP => diphosphate + 4-(cytidine 5'-diphospho)-2-C-methyl-D-erythritol
   catalysed by: IspD; 4-diphosphocytidyl-2C-methyl-D-erythritol synthase (needs or is activated by Ni2+, Mg2+, Mn2+, Ca2+, Co2+)
4. 4-(cytidine 5'-diphospho)-2-C-methyl-D-erythritol + ATP => 2-phospho-4-(cytidine 5'-diphospho)-2-C-methyl-D-erythritol + ADP + H+
   catalysed by: 4-diphosphocytidyl-2-C-methyl-D-erythritol kinase (needs or is activated by Mg2+); IspE
5. 2-phospho-4-(cytidine 5'-diphospho)-2-C-methyl-D-erythritol => CMP + 2-C-methyl-D-erythritol-2,4-cyclodiphosphate
   catalysed by: 2C-methyl-D-erythritol 2,4-cyclodiphosphate synthase; IspF
6. 2-C-methyl-D-erythritol-2,4-cyclodiphosphate + a reduced flavodoxin => (E)-4-hydroxy-3-methylbut-2-en-1-yl diphosphate + an oxidized flavodoxin + H2O + H+
7. 2 H+ + (E)-4-hydroxy-3-methylbut-2-en-1-yl diphosphate + 2 a reduced ferredoxin [iron-sulfur] cluster => IPP + H2O + 2 an oxidized ferredoxin [iron-sulfur] cluster
   catalysed by: 1-hydroxy-2-methyl-2-(E)-butenyl 4-diphosphate reductase [plastid stroma]; IspH
8. IPP <=> DMAPP
   catalysed by: Fni; Idi1 [cytoplasm]; isopentenyl pyrophosphate isomerase [chromoplast]; isopentenyl diphosphate isomerase; Idi (needs or is activated by Zn2+, Mg2+) (inhibited by bromohydrin of isopentenyl pyrophosphate, iodoacetamide); isopentenyl-diphosphate delta-isomerase 1 [peroxisome] (needs or is activated by Mg2+ [peroxisome]); isopentenyl-diphosphate delta-isomerase 2 [peroxisome]
9. 2 a reduced ferredoxin [iron-sulfur] cluster + (E)-4-hydroxy-3-methylbut-2-en-1-yl diphosphate + 2 H+ => DMAPP + H2O + 2 an oxidized ferredoxin [iron-sulfur] cluster
   catalysed by: IspH (needs or is activated by pamidronate, Co2+, FAD) (inhibited by EDTA); 1-hydroxy-2-methyl-2-(E)-butenyl 4-diphosphate reductase [plastid stroma]
10. DMAPP => isoprene + diphosphate
   catalysed by: isoprene synthase

Identifier: PWY-6270
